Drug: Rehmannia root (JP19)
KEGG drug D06736
Also called: Powdered rehmannia root (Non-JPS); Rehmanniae radix; Rehmanniae radix pulverata

Properties
  Source: Rehmannia glutinosa
  Component: Catalpol, Cerebroside, Stachyose, Mannitol, Arginine, Rehmaionoside A, Rehmaionoside B, Rehmaionoside C, Verbascoside, (Iridoid glycoside | Acetoside), Sitosterol, Manninotriose, Raffinose, Verbascose, Sucrose, D-Glucose, D-Fructose, D-Galactose, Nelittoside, Lonuride, Rehmannoside A, B, Aucubin

Efficacy
  Antidiarrheal, Diuretic, Laxative

Classification
  Therapeutic category of drugs in Japan > 5  Crude drugs and Chinese medicine formulations > 51  Crude drugs > 510  Crude drugs > 5100  Crude drugs
  Classification of Japanese OTC drugs > Nourishing tonics and health supplements > 46 Crude drugs
  Classification of Japanese OTC drugs > Agents for otolaryngologic use > 72 Other agents for otolaryngologic use
  Risk category of Japanese OTC drugs > Second-class OTC drugs > Crude drugs > Rehmannia root
  Risk category of Japanese OTC drugs > Third-class OTC drugs > Crude drugs > Rehmannia root
  Traditional Chinese Medicine in Japan > Crude drugs > Drugs for replenishing Ying > Drugs for replenishing Ying
  Traditional Chinese Medicine in Japan > Crude drugs > Drugs for blood > Drugs for replenishing blood
  Crude drugs > Dicot plants: asterids > Scrophulariaceae (figwort family)
  Drugs listed in the Japanese Pharmacopoeia > Crude drugs
  Drugs listed in the Japanese Pharmacopoeia > Crude drugs (non-JPS)

Comment
  Scrophulariaceae (figwort family) Rehmannia glutinosa root (raw or steamed)
  Major component: Catalpol
  Powdered product: Standards for non-pharmacopoeial crude drugs
  Therapeutic category: 5100
  Product: D06736<JP>

Cross-references
  PubChem: 47208387
